# Phosphoethanolamine N-methyltransferase (Phosphoethanolamine N-methyltransferase 1, NMT1, UniProt Q9FR44)

Organism: Arabidopsis thaliana
EC: 2.1.1.103

## Function
Phosphoethanolamine N-methyltransferase (PEAMT), located in the cytosol, catalyzes three sequential N-methylation steps to convert phosphoethanolamine to phosphocholine. PEAMT uses S-adenosyl-L-methionine as a methyl donor. In Arabidopsis thaliana, PEAMT is encoded by 3 differentially expressed genes (NMT1, NMT2, NMT3)

## Reactions catalysed
O-Phosphoethanolamine + S-Adenosylmethionine => S-Adenosylhomocysteine + Hydrogen Ion + N-Methylethanolamine phosphate
N-Methylethanolamine phosphate + S-Adenosylmethionine => N-Dimethylethanolamine phosphate + S-Adenosylhomocysteine + Hydrogen Ion
N-Dimethylethanolamine phosphate + S-Adenosylmethionine => S-Adenosylhomocysteine + Hydrogen Ion + Phosphorylcholine